4,4'-Diapolycopene (cpd21041) in ModelSEED biochemistry

formula C30H40, charge 0, mass 400.0; SMILES CC(C)=C/C=C/C(C)=C/C=C/C(C)=C/C=C/C=C(C)/C=C/C=C(C)/C=C/C=C(C)C; InChIKey HGWBSMBLLOMJGT-DADBORHESA-N

Synonyms: (4E,6E,8E,10E,12E,14E,16E,18E,20E)-2,6,10,15,19,23-hexamethyltetracosa-2,4,6,8,10,12,14,16,18,20,22-undecaene; (all-E)-2,6,10,15,19,23-hexamethyltetracosa-2,4,6,8,10,12,14,16,18,20,22-undecaene; 4,4'-diapo-psi,psi-carotene; all-trans-4,4'-diapolycopene; diapolycopene

KEGG C19797; MetaCyc CPD-13149; ChEBI 62449

Consumed in:
- 4 O2 + 4 AH2 + 4,4'-Diapolycopene <=> 6 H2O + 4 A + 4,4'-Diapolycopenedial (rxn16514, EC 1.14.99.44)
- 4 FADH2 + 4,4'-Diapolycopene => 4 FAD + Dehydrosqualene (rxn16536, EC 1.3.8.2)
- FADH2 + 4,4'-Diapolycopene => FAD + 4,4'-Diaponeurosporene (rxn16594, EC 1.3.8.2)
- 4 O2 + 4,4'-Diapolycopene + 4 Donor-H2 <=> 6 H2O + 4,4'-Diapolycopenedial + 4 Acceptor (rxn22631, EC 1.14.99.44)
- 2 O2 + 4,4'-Diapolycopene + 2 Donor-H2 <=> 3 H2O + 2 Acceptor + 4,4'-diapolycopene-4-al (rxn44110, EC 1.14.99.44)
- O2 + 4,4'-Diapolycopene + Donor-H2 <=> H2O + Acceptor + 4-hydroxy-4,4'-diapolycopene (rxn45994)
- 4 O2 + 8 H+ + 4,4'-Diapolycopene + 4 Donor-H2 <=> 6 H2O + 4,4'-Diapolycopenedial + 4 Sulfur-Acceptors (rxn49990)